2-hydroxyhexacosanoyl-CoA + (4R)-hydroxysphinganine = N-(2-hydroxyhexacosanyl)-(4R)-hydroxysphinganine + CoA + H(+)
Rhea reaction RHEA:33487

Left side:
- 2-hydroxyhexacosanoyl-CoA [2-hydroxyhexacosanoyl-CoA(4−)]: CHEBI:134414; formula C47H82N7O18P3S, charge -4; SMILES CCCCCCCCCCCCCCCCCCCCCCCCC(O)C(=O)SCCNC(=O)CCNC(=O)[C@H](O)C(C)(C)COP(=O)([O-])OP(=O)([O-])OC[C@H]1O[C@@H](n2cnc3c(N)ncnc32)[C@H](O)[C@@H]1OP(=O)([O-])[O-]
- (4R)-hydroxysphinganine [phytosphingosine(1+)]: CHEBI:64124; formula C18H40NO3, charge 1; SMILES CCCCCCCCCCCCCC[C@@H](O)[C@@H](O)[C@@H]([NH3+])CO
Right side:
- N-(2-hydroxyhexacosanyl)-(4R)-hydroxysphinganine [N-(2-hydroxyhexacosanyl)-(4R)-phytosphingosine]: CHEBI:52374; formula C44H89NO5, charge 0; SMILES CCCCCCCCCCCCCCCCCCCCCCCCC(O)C(=O)N[C@@H](CO)[C@H](O)[C@H](O)CCCCCCCCCCCCCC
- CoA [coenzyme A(4−)]: CHEBI:57287; formula C21H32N7O16P3S, charge -4; SMILES CC(C)(COP(=O)([O-])OP(=O)([O-])OC[C@H]1O[C@@H](n2cnc3c(N)ncnc32)[C@H](O)[C@@H]1OP(=O)([O-])[O-])[C@@H](O)C(=O)NCCC(=O)NCCS
- H(+) [hydron]: CHEBI:15378; formula H, charge 1; SMILES [H+]
Reaction SMILES (left to right): CCCCCCCCCCCCCCCCCCCCCCCCC(O)C(=O)SCCNC(=O)CCNC(=O)[C@H](O)C(C)(C)COP(=O)([O-])OP(=O)([O-])OC[C@H]1O[C@@H](N2C=NC3=C2N=CN=C3N)[C@H](O)[C@@H]1OP(=O)([O-])[O-].CCCCCCCCCCCCCC[C@@H](O)[C@@H](O)[C@@H]([NH3+])CO>>CCCCCCCCCCCCCCCCCCCCCCCCC(O)C(=O)N[C@@H](CO)[C@H](O)[C@H](O)CCCCCCCCCCCCCC.CC(C)(COP(=O)([O-])OP(=O)([O-])OC[C@H]1O[C@@H](N2C=NC3=C2N=CN=C3N)[C@H](O)[C@@H]1OP(=O)([O-])[O-])[C@@H](O)C(=O)NCCC(=O)NCCS.[H+]
Status: approved, chemically balanced.
Specific form of: (4R)-hydroxysphinganine + a fatty acyl-CoA = an N-acyl-(4R)-4-hydroxysphinganine + CoA + H(+) (RHEA:35651)

Literature: PMID:11387200
